KAT2A (lysine acetyltransferase 2A)
Homo sapiens, CollecTRI

Content: signed transcription factor to target gene interactions collected from curated and text-mined resources

Repressed targets (1):
- PPARGC1A (PPARG coactivator 1 alpha): GOA; PMID 23142079
